Serine palmitoyltransferase 1 (LCB1, UniProt P25045)

Organism: Saccharomyces cerevisiae S288C
EC: 2.3.1.50

Function
Component of serine palmitoyltransferase (SPT), which catalyzes the committed step in the synthesis of sphingolipids, the condensation of serine with palmitoyl CoA to form the long chain base 3-ketosphinganine.

Reactions catalysed
Palmityl-CoA + L-Serine + Hydrogen Ion => Coenzyme A + Carbon dioxide + 3-Dehydrosphinganine
Palmityl-CoA + L-Serine => 3-Dehydrosphinganine + Carbon dioxide